Relations between molecules in a Homo sapiens pathway from PANTHER.
The pairs below are inferred automatically from reactions and complexes. Any citations are for those, not for the pair itself.

- calcium(2+) affects RAB3A, RIMS1, SNAP25, STX1A, STX1B, STX2, STXBP1, SYT1, SYT11, SYT12, SYT15, SYT2, SYT3, SYT5, SYT6, SYT7, UNC13B, UNC13C, UNC13D, VAMP1.
- NSF changes the state of RAB3A, RIMS1, SNAP25, STX1A, STX1B, STX2, STXBP1, SYT1, SYT11, SYT12, SYT15, SYT2, SYT3, SYT5, SYT6, SYT7, UNC13B, UNC13C, UNC13D, VAMP1.
- NSF controls transport of RIMS1, SNAP25, STX1A, STX1B, STX2, STXBP1, UNC13B, UNC13C, UNC13D.
- calcium(2+) is consumed under control of NSF.
- Found in complexes with one another: RAB3A, RIMS1, SNAP25, STX1A, STXBP1, SYT1, UNC13B, VAMP1 [PMID 7553862, 15911881].
- Found in complexes with one another: RAB3A, RIMS1, SNAP25, STX1B, STXBP1, SYT11, UNC13C, VAMP1.
- Found in complexes with one another: RAB3A, RIMS1, SNAP25, STX2, STXBP1, SYT12, UNC13D, VAMP1.
- Found in complexes with one another: RAB3A, RIMS1, SNAP25, STX1A, STXBP1, SYT15, UNC13B, VAMP1.
- Found in complexes with one another: RAB3A, RIMS1, SNAP25, STX1A, STXBP1, SYT2, UNC13B, VAMP1.
- Found in complexes with one another: RAB3A, RIMS1, SNAP25, STX1A, STXBP1, SYT3, UNC13B, VAMP1.
- Found in complexes with one another: RAB3A, RIMS1, SNAP25, STX1A, STXBP1, SYT5, UNC13B, VAMP1.
- Found in complexes with one another: RAB3A, RIMS1, SNAP25, STX1A, STXBP1, SYT6, UNC13B, VAMP1.
- Found in complexes with one another: RAB3A, RIMS1, SNAP25, STX1A, STXBP1, SYT7, UNC13B, VAMP1.
- Found in complexes with one another: STX1A, SYT11, UNC13C.
- Found in complexes with one another: STX1A, SYT12, UNC13D.
- Found in complexes with one another: STX1B, SYT1, UNC13B.
- Found in complexes with one another: STX1B, SYT12, UNC13D.
- Found in complexes with one another: STX1B, SYT15, UNC13C.
- Found in complexes with one another: STX1B, SYT2, UNC13C.
- Found in complexes with one another: STX1B, SYT3, UNC13C.
- Found in complexes with one another: STX1B, SYT5, UNC13C.
- Found in complexes with one another: STX1B, SYT6, UNC13C.
- Found in complexes with one another: STX1B, SYT7, UNC13C.
- Found in complexes with one another: STX2, SYT1, UNC13B.
- Found in complexes with one another: STX2, SYT11, UNC13C.
- Found in complexes with one another: STX2, SYT15, UNC13D.
- Found in complexes with one another: STX2, SYT2, UNC13D.
- Found in complexes with one another: STX2, SYT3, UNC13D.
- Found in complexes with one another: STX2, SYT5, UNC13D.
- Found in complexes with one another: STX2, SYT6, UNC13D.
- Found in complexes with one another: STX2, SYT7, UNC13D.
- Found in complexes with one another: SYT11, UNC13B.
- Found in complexes with one another: SYT12, UNC13B.
- Found in complexes with one another: SYT1, UNC13C.
- Found in complexes with one another: SYT12, UNC13C.
- Found in complexes with one another: SYT1, UNC13D.
- Found in complexes with one another: SYT11, UNC13D.

Genes (21): NSF, RAB3A, RIMS1, SNAP25, STX1A, STX1B, STX2, STXBP1, SYT1, SYT11, SYT12, SYT15, SYT2, SYT3, SYT5, SYT6, SYT7, UNC13B, UNC13C, UNC13D, VAMP1
Small molecules (1): calcium(2+)

Pathway: Synaptic_vesicle_trafficking